Seryl-tRNA synthetase, mitochondrial (DIA4, YHR011W, UniProt P38705); also called Digs into agar protein 4, Serine--tRNA ligase, SerRS, Seryl-tRNA(Ser/Sec) synthetase

Organism: Saccharomyces cerevisiae S288C
EC: 6.1.1.11
Location: Mitochondrion matrix
General function: Involved in nucleotide binding
Specific function: Catalyzes the attachment of serine to tRNA(Ser). Is also able to aminoacylate tRNA(Sec) with serine, to form the misacylated tRNA L-seryl-tRNA(Sec), which will be further converted into selenocysteinyl-tRNA(Sec)

Reactions
L-Serine + Adenosine triphosphate + tRNA(Ser) => Adenosine monophosphate + Ser-tRNA(Ser) + Pyrophosphate

Metabolites
Adenosine monophosphate; Adenosine triphosphate; L-Serine; Pyrophosphate

Gene Ontology
Component: cell part; intracellular part; cytoplasm
Function: ATP binding; ligase activity, forming carbon-oxygen bonds; ligase activity, forming aminoacyl-tRNA and related compounds; catalytic activity; aminoacyl-tRNA ligase activity; nucleotide binding; ligase activity; binding; nucleoside binding; purine nucleoside binding; adenyl nucleotide binding; serine-tRNA ligase activity; adenyl ribonucleotide binding
Process: metabolic process; macromolecule metabolic process; cellular macromolecule metabolic process; RNA metabolic process; ncRNA metabolic process; biosynthetic process; tRNA metabolic process; tRNA aminoacylation; tRNA aminoacylation for protein translation; macromolecule biosynthetic process; cellular macromolecule biosynthetic process; translation; seryl-tRNA aminoacylation

References
PMID 8091229, PMID 17322287, PMID 14562095, PMID 14562106